Pathway figure: DREB1 gene expression at the transcriptional (left) and post-translational level (right)
Paper: Plant responses to cold stress: molecular and physiological adaptive mechanisms with breeding advances. Haixia Li, et al. Front Plant Sci. 2026 May 29;17(NA). PMC13259728, F4
Candidate Homo sapiens genes, from OCR of the figure and alias matching: CCR1, ICE1, HAT1

Caption: Regulation of DREB1 gene expression at the transcriptional (left) and post-translational level (right). When plants are exposed to cold stress, upstream components can perceive external low-temperature environmental signals in a timely manner, and activate relevant intracellular signal transduction components, such as phosphorylation modification and ubiquitination modification of proteins, thereby activating the expression of related genes in the cold signal transduction pathway and regulating plant growth and development under low-temperature conditions. Regulatory relationships are denoted as follows: solid arrows indicate activation; T shaped lines indicate repression; dashed lines denote direct or indirect regulation; the blue double-stranded DNA depicted in the figure corresponds to the genomic DNA template for transcription of the gene
